Pathway figure: Linoleic acid against visceral leishmaniasis (VL) infection
Paper: Linoleic Acid—A Feasible Preventive Approach for Visceral Leishmaniasis. Sheetal Saini, et al. Front Nutr. 2021;8:649025. PMC7952607, Figure 1

Caption: The role of linoleic acid against visceral leishmaniasis (VL) infection. (A) Malnutrition is associated with VL and in malnourished individuals as well as VL patients, low levels of linoleic acid (LA) are observed (, ). Malnutrition leads to a relative increase in anti-inflammatory prostaglandin E2 (PGE2) compared to pro-inflammatory leukotriene B4 (LTB4) (11). Higher levels of PGE2 with lower levels of LTB4 create an immunosuppressive environment (upregulated Th2 response) in the host, which leads to the advancement of VL infection. (B) Linoleic acid plays a dual way protective role against Leishmania donovani infection (i) by inhibiting the release of Leishmania donovani derived microvesicles (LdMv) from promastigote form of the parasite () and (ii) by promoting the protective Th-1 type pro-inflammatory (via the 5-lipoxygenase (5-LO) pathway and suppressing the Th-2 type anti-inflammatory immune response (). LA, linoleic acid; LTB4, leukotriene B4; AA, arachidonic acid; 5-LO, 5-lipoxygenase; Mϕ, macrophage; VL, visceral leishmaniasis; PGE2, prostaglandin E2; PGES, prostaglandin E2 synthases; LdMv, Leishmania donovani derived microvesicles.
